A KEGG ortholog group

[Functional classification]
- KEGG Orthology (KO) > Not Included in Pathway or Brite > Unclassified: metabolism > Enzymes with EC numbers
- Enzymes > 1. Oxidoreductases > 1.5  Acting on the CH-NH group of donors > 1.5.7  With an iron-sulfur protein as acceptor > 1.5.7.2  coenzyme F420 oxidoreductase (ferredoxin)
- Enzymes > 1. Oxidoreductases > 1.5  Acting on the CH-NH group of donors > 1.5.98  With other, known, physiological acceptors > 1.5.98.3  coenzyme F420:methanophenazine dehydrogenase

Name of this ortholog: F420H2 dehydrogenase subunit F
KEGG ortholog K22162
Symbol: fpoF
EC: 1.5.7.2, 1.5.98.3

[Cross-references]
- COG: COG1035
- TC: 3.D.9.1

[References]
- Baumer S et al. The F420H2 dehydrogenase from Methanosarcina mazei is a Redox-driven proton pump closely related to NADH dehydrogenases. J Biol Chem 275:17968-73 (2000) doi:10.1074/jbc.M000650200
- Welte C and Deppenmeier U. Re-evaluation of the function of the F420 dehydrogenase in electron transport of Methanosarcina mazei. FEBS J 278:1277-87 (2011) doi:10.1111/j.1742-4658.2011.08048.x
